Arachidonic acid metabolism in Acinetobacter baumannii ATCC 19606 = CIP 70.34 = JCM 6841
Subsystem of Curated model of A. baumannii ATCC 19606 (BioModels MODEL2406250008), a genome-scale metabolic model of Acinetobacter baumannii ATCC 19606 = CIP 70.34 = JCM 6841. It holds 1 reaction and 1 gene.

1. phosphatidylcholine 2-acylhydrolase, EC 3.1.1.4
   H2O + Phosphatidylcholine => Arachidonate + 1-Acyl-sn-glycero-3-phosphocholine  (cytoplasm)
   Genes: PROKKA_02383